Leukotriene E4
Rattus norvegicus, Comparative Toxicogenomics Database, MeSH D017999

Leukotriene E4 results in decreased activity of protein:
- Mgst1 (PMID 9890956)

Leukotriene E4 results in increased expression of protein:
- Muc5ac (PMID 12654629)

Interactions in context:
- IL13 protein results in increased abundance of Leukotriene E4 (PMID 12654629)

Effects on cell and tissue processes:
- [Tetrachlorodibenzodioxin results in increased regulation of fatty acid metabolic process] which results in increased abundance of Leukotriene E4, in Serum (PMID 28487374)
- Leukotriene E4 results in increased vasoconstriction, in Heart, Blood Vessels (PMID 8411190)
